MNXR155278: CDP-choline: diacylglycerol choline phosphotransferase (16:0/16:0)

Reaction: Phosphatidylcholine(16:0/16:0) (MNXM1093717) + CMP (MNXM1103302) = CDP-choline (MNXM1103046) + 1,2-dihexadecanoyl-sn-glycerol (MNXM3132)
Not balanced or not checked.
Compounds:
- Phosphatidylcholine(16:0/16:0) (MNXM1093717; biggM:pc160)
- CMP (MNXM1103302; chebi:60377), C9H12N3O8P, charge -2, SMILES NC1=NC(=O)N([C@@H]2O[C@H](COP(=O)([O-])[O-])[C@@H](O)[C@H]2O)C=C1
- CDP-choline (MNXM1103046; chebi:58779), C14H25N4O11P2, charge -1, SMILES C[N+](C)(C)CCOP(=O)([O-])OP(=O)([O-])OC[C@H]1O[C@@H](N2C=CC(N)=NC2=O)[C@H](O)[C@@H]1O
- 1,2-dihexadecanoyl-sn-glycerol (MNXM3132; chebi:82929), C35H68O5, charge 0, SMILES CCCCCCCCCCCCCCCC(=O)OC[C@H](CO)OC(=O)CCCCCCCCCCCCCCC

The same reaction in each source database:
- BiGG CHOPT_PALM_PALM_c (CDP-choline: diacylglycerol choline phosphotransferase (16:0/16:0)): CMP C9H12N3O8P + H+ + Phosphatidylcholine(16:0/16:0) = 1,2-Diacyl-sn-glycerol (dihexadecanoyl, n-C16:0) + CDPcholine C14H25N4O11P2
